Target: MIR22HG
Organism: Homo sapiens
Identifier: Q0VDD5
Protein name: Putative uncharacterized protein encoded by MIR22HG

Regulation collected from pathway and interaction resources:
E2F4 (Transcription factor E2F4) regulates transcription of MIR22HG [HTRIdb; PMID 17531812]
FOXP3 (Forkhead box protein P3) regulates transcription of MIR22HG [HTRIdb; PMID 20554955]